Schematic representation of the role of the Akt signaling pathway and ubiquitin-proteasome pathway in sepsis-induced muscle atrophy (A) and in the amelioration of atrophy by electrical stimulation (B)
Preventive effects of kilohertz frequency electrical stimulation on sepsis-induced muscle atrophy. M. Tanaka, et al. J Musculoskelet Neuronal Interact. 2016 Jun;16(2):152-160. PMC5114358, Figure 9

Schematic representation of the role of the Akt signaling pathway and ubiquitin-proteasome pathway in sepsis-induced muscle atrophy (A) and in the amelioration of atrophy by electrical stimulation (B). Boldface arrows, activation; boldface blunt bars, inhibition; upward arrows, up-regulation; downward arrows, down-regulation.

Text mining of the figure suggests these Homo sapiens genes: AKT1, AKT2, AKT3, FOXO6, FOXO1, FBXO32, TNF, FOXO4, FOXO3
